Organism: Homo sapiens
EC: 3.5.1.-; 2.4.2.-

## Function
NAD-dependent protein ADP-ribosyl transferase. Catalyzes the transfer of ADP-ribosyl groups onto target proteins, including mitochondrial GLUD1. Inhibits GLUD1 enzyme activity. Down-regulates insulin secretion. Has no detectable protein deacetylase activity.

Enzyme or complex: NAD-dependent protein lipoamidase sirtuin-4, mitochondrial (NAD-dependent protein deacetylase sirtuin-4, SIRT4, UniProt Q9Y6E7)